Regulon: FlrR regulon
Organism: Lactobacillus plantarum WCFS1
Source: RegPrecise 3
Regulator type: Transcription factor
Regulation mode: repressor
Size: 2 genes in 2 operons
Method: comparative genomics reconstruction; positions are relative to the first gene's start codon
Biological process: Drug resistance
Regulator family: TetR
Regulator locus tag: lp_3097
Regulog: FlrR - Lactobacillaceae

Regulated operons:
- flrR. Site: TGTTACACTTGTAACG at -95 (score 6.1). Genes: flrR (lp_3097): Predicted drug resistance transcriptional regulator, TetR family.
- flr. Site: CGTTACAAGTGTAACA at -47 (score 6.1). Genes: flr (lp_3098): putative NADPH-dependent flavonoid reductase.
